(R)-2-(3-((benzoxazol-2-yl-d4 (3-(4-methoxyphenoxy-d7)propyl)amino)methyl)phenoxy) butanoic acid
Homo sapiens, Comparative Toxicogenomics Database, MeSH C540740

Interactions in context:
- (R)-2-(3-((benzoxazol-2-yl-d4 (3-(4-methoxyphenoxy-d7)propyl)amino)methyl)phenoxy) butanoic acid inhibits the reaction [[osteum co-treated with Palmitic Acid co-treated with Glucose co-treated with INS protein co-treated with TNF protein co-treated with IL1B protein co-treated with TNF protein] results in increased secretion of CCL2 protein] (PMID 32613381)
- (R)-2-(3-((benzoxazol-2-yl-d4 (3-(4-methoxyphenoxy-d7)propyl)amino)methyl)phenoxy) butanoic acid inhibits the reaction [[osteum co-treated with Palmitic Acid co-treated with Glucose co-treated with INS protein co-treated with TNF protein co-treated with IL1B protein co-treated with TNF protein] results in decreased expression of CD36 mRNA] (PMID 32613381)
- (R)-2-(3-((benzoxazol-2-yl-d4 (3-(4-methoxyphenoxy-d7)propyl)amino)methyl)phenoxy) butanoic acid affects the reaction [[osteum co-treated with Palmitic Acid co-treated with Glucose co-treated with INS protein co-treated with TNF protein co-treated with IL1B protein co-treated with TNF protein] affects the expression of CPT1A mRNA] (PMID 32613381)
- (R)-2-(3-((benzoxazol-2-yl-d4 (3-(4-methoxyphenoxy-d7)propyl)amino)methyl)phenoxy) butanoic acid inhibits the reaction [[osteum co-treated with Palmitic Acid co-treated with Glucose co-treated with INS protein co-treated with TNF protein co-treated with IL1B protein co-treated with TNF protein] results in increased secretion of CXCL5 protein] (PMID 32613381)
- (R)-2-(3-((benzoxazol-2-yl-d4 (3-(4-methoxyphenoxy-d7)propyl)amino)methyl)phenoxy) butanoic acid affects the reaction [[osteum co-treated with Palmitic Acid co-treated with Glucose co-treated with INS protein co-treated with TNF protein co-treated with IL1B protein co-treated with TNF protein] affects the expression of ELOVL6 mRNA] (PMID 32613381)
- (R)-2-(3-((benzoxazol-2-yl-d4 (3-(4-methoxyphenoxy-d7)propyl)amino)methyl)phenoxy) butanoic acid affects the reaction [[osteum co-treated with Palmitic Acid co-treated with Glucose co-treated with INS protein co-treated with TNF protein co-treated with IL1B protein co-treated with TNF protein] affects the expression of SCD mRNA] (PMID 32613381)

Effects on cell and tissue processes:
- (R)-2-(3-((benzoxazol-2-yl-d4 (3-(4-methoxyphenoxy-d7)propyl)amino)methyl)phenoxy) butanoic acid inhibits the reaction [[[osteum co-treated with Palmitic Acid co-treated with Glucose co-treated with INS protein co-treated with TNF protein co-treated with IL1B protein co-treated with TNF protein] affects lipid metabolic process] which results in increased abundance of Lipids], in Hep G2 Cells, Intracellular Space (PMID 32613381)
- (R)-2-(3-((benzoxazol-2-yl-d4 (3-(4-methoxyphenoxy-d7)propyl)amino)methyl)phenoxy) butanoic acid inhibits the reaction [[[osteum co-treated with Palmitic Acid co-treated with Glucose co-treated with INS protein co-treated with TNF protein co-treated with IL1B protein co-treated with TNF protein] affects lipid metabolic process] which results in increased abundance of Lipids], in Hepatocytes, Cells, Cultured, Intracellular Space (PMID 32613381)
